EC 3.4.21.26: prolyl oligopeptidase (BRENDA) (part 6 of 10)

Tarrago, T.; Masdeu, C.; Gomez, E.; Isambert, N.; Lavilla, R.; Giralt, E. Benzimidazolium salts as small, nonpeptidic and BBB-permeable human prolyl oligopeptidase inhibitors (2008), ChemMedChem, 3, 1558-1565.
Organisms: Homo sapiens
Inhibitors (-): 1,3-dibenzyl-4-(benzylamino)-5-(methoxycarbonyl)-1H-3,1-benzimidazol-3-ium iodide; 1,3-dicyclohexyl-4-(cyclohexylamino)-5-(methoxycarbonyl)-1H-3,1-benzimidazol-3-ium iodide; 1-benzyl-3-cyclohexyl-4-(cyclohexylamino)-5-(methoxycarbonyl)-1H-3,1-benzimidazol-3-ium iodide; 1-benzyl-3-cyclohexyl-4-(cyclohexylamino)-5-(methoxymethyl)-1H-3,1-benzimidazol-3-ium iodide; 3-benzyl-4-(benzylamino)-5-(methoxycarbonyl)-1-methyl-1H-3,1-benzimidazol-3-ium iodide; 3-cyclohexyl-4-(cyclohexylamino)-1-ethyl-5-[(prop-2-en-1-yloxy)carbonyl]-1H-3,1-benzimidazol-3-ium iodide; 3-cyclohexyl-4-(cyclohexylamino)-1-methyl-5-[(prop-2-en-1-yloxy)carbonyl]-1H-3,1-benzimidazol-3-ium iodide; 3-cyclohexyl-4-(cyclohexylamino)-5-(methoxycarbonyl)-1-(4-methylphenyl)-1H-3,1-benzimidazol-3-ium iodide; 3-cyclohexyl-4-(cyclohexylamino)-5-(methoxycarbonyl)-1-methyl-1H-3,1-benzimidazol-3-ium iodide; 3-cyclohexyl-4-(cyclohexylamino)-5-(methoxycarbonyl)-1-[(1S)-1-phenylethyl]-1H-3,1-benzimidazol-3-ium iodide; 4-(4-chlorophenyl)-8-(ethoxycarbonyl)-5-methyl-2,3-dihydrofuro[3,2-c]quinolin-5-ium iodide; 5-(4-chlorophenyl)-9-(ethoxycarbonyl)-6-methyl-3,4-dihydro-2H-pyrano[3,2-c]quinolin-6-ium iodide; 5-(methoxycarbonyl)-3-(4-methoxyphenyl)-4-[(4-methoxyphenyl)amino]-1-methyl-1H-3,1-benzimidazol-3-ium iodide; 5-cyano-3-cyclohexyl-4-(cyclohexylamino)-1-methyl-1H-3,1-benzimidazol-3-ium iodide; 8-(ethoxycarbonyl)-5-methyl-4-naphthalen-1-yl-2,3-dihydrofuro[3,2-c]quinolin-5-ium iodide; 9-(ethoxycarbonyl)-6-methyl-5-phenyl-3,4-dihydro-2H-pyrano[3,2-c]quinolin-6-ium iodide; methyl 2-(cyclohexylamino)-3-[cyclohexyl(formyl)amino]-4-(methylamino)benzoate; methyl 3-cyclohexyl-4-(cyclohexylamino)-1-methyl-2,3-dihydro-1H-benzimidazole-5-carboxylate
IC50: 0.037 mM for 1-benzyl-3-cyclohexyl-4-(cyclohexylamino)-5-(methoxymethyl)-1H-3,1-benzimidazol-3-ium iodide; 0.051 mM for 1,3-dibenzyl-4-(benzylamino)-5-(methoxycarbonyl)-1H-3,1-benzimidazol-3-ium iodide; 0.072 mM for 3-cyclohexyl-4-(cyclohexylamino)-5-(methoxycarbonyl)-1-methyl-1H-3,1-benzimidazol-3-ium iodide; 0.075 mM for 8-(ethoxycarbonyl)-5-methyl-4-naphthalen-1-yl-2,3-dihydrofuro[3,2-c]quinolin-5-ium iodide; 0.099 mM for 5-(methoxycarbonyl)-3-(4-methoxyphenyl)-4-[(4-methoxyphenyl)amino]-1-methyl-1H-3,1-benzimidazol-3-ium iodide; 0.122 mM for 1-benzyl-3-cyclohexyl-4-(cyclohexylamino)-5-(methoxycarbonyl)-1H-3,1-benzimidazol-3-ium iodide; 0.124 mM for 5-(4-chlorophenyl)-9-(ethoxycarbonyl)-6-methyl-3,4-dihydro-2H-pyrano[3,2-c]quinolin-6-ium iodide; 0.129 mM for 3-cyclohexyl-4-(cyclohexylamino)-1-ethyl-5-[(prop-2-en-1-yloxy)carbonyl]-1H-3,1-benzimidazol-3-ium iodide; 0.133 mM for 4-(4-chlorophenyl)-8-(ethoxycarbonyl)-5-methyl-2,3-dihydrofuro[3,2-c]quinolin-5-ium iodide; 0.135 mM for 9-(ethoxycarbonyl)-6-methyl-5-phenyl-3,4-dihydro-2H-pyrano[3,2-c]quinolin-6-ium iodide; 0.14 mM for 3-cyclohexyl-4-(cyclohexylamino)-1-methyl-5-[(prop-2-en-1-yloxy)carbonyl]-1H-3,1-benzimidazol-3-ium iodide; 0.147 mM for 3-benzyl-4-(benzylamino)-5-(methoxycarbonyl)-1-methyl-1H-3,1-benzimidazol-3-ium iodide; 0.169 mM for 3-cyclohexyl-4-(cyclohexylamino)-5-(methoxycarbonyl)-1-[(1S)-1-phenylethyl]-1H-3,1-benzimidazol-3-ium iodide; 0.194 mM for 3-cyclohexyl-4-(cyclohexylamino)-5-(methoxycarbonyl)-1-(4-methylphenyl)-1H-3,1-benzimidazol-3-ium iodide; 0.201 mM for 5-cyano-3-cyclohexyl-4-(cyclohexylamino)-1-methyl-1H-3,1-benzimidazol-3-ium iodide; 0.214 mM for 1,3-dicyclohexyl-4-(cyclohexylamino)-5-(methoxycarbonyl)-1H-3,1-benzimidazol-3-ium iodide
Localisation: cytosol
Names used: POP; prolyl oligopeptidase

Tenorio-Laranga, J.; Venaelaeinen, J.I.; Maennistoe, P.T.; Garcia-Horsman, J.A. Characterization of membrane-bound prolyl endopeptidase from brain (2008), FEBS J., 275, 4415-4427.
Organisms: Sus scrofa
Substrates and products: Ac-CDPGYIGSR-NH2 + H2O -> ? (substrate specificity studies on membrane PE as compared with POP. ZPP-sensitive cleavage of both occurred); H-MDPVDPNIE-OH + H2O -> ? (substrate specificity studies on membrane PE as compared with POP. ZPP-sensitive cleavage of both occurred); H2N-QLQPFPQPQLPY-OH + H2O -> ? (substrate specificity studies on membrane PE as compared with POP. ZPP-sensitive cleavage of both occurred); substance P, arginine-vasopressin, thyroliberin and gonadoliberin are proposed physiological substrates of this protease. No ZPP-sensitive cleavage occurred with the 33-mer, PEP-3, PEP-26, PEP-48_2, and PEP-50; N-carbobenzoxy-Gly-Pro-7-amido-4-methyl-coumarin + H2O -> ?
Metals and ions: Cu2+; Mn2+; no significant differences between membrane PE and POP regarding the sensitivity to the metals; NaCl; Ni2+; Zn2+
Inhibitors (-): alpha2-gliadin 33-mer peptide (POP inhibitor); JTP-4819; specific dipeptidyl peptidase IV inhibitor HIV-1 tat (1-9) fragment with sequence H-Met-Asp-Pro-Val-Asp-Pro-Asn-Ile-Glu-OH; N-carbobenzoxy-Leu-Leu-Leu-COH (the proteasome inhibitor); N-carbobenzoxy-prolyl-prolinal (ZPP); phenylmethanesulfonyl fluoride (PE and POP are partially resistant to phenylmethanesulfonyl fluoride, a generic serine protease inhibitor that has a low efficiency in inhibiting POP)
Specific activity: 0.00017 µmol/min/mg (high-density membranes, membrane-bound POP activity of different-density membrane fractions obtained by sucrose gradient centrifugation); 0.0002 µmol/min/mg (washed membranes, POP activity partitioning during membrane preparation crude extract and membrane wash effects on recovered activity); 0.00045 µmol/min/mg (medium-density membranes, membrane-bound POP activity of different-density membrane fractions obtained by sucrose gradient centrifugation); 0.0005 µmol/min/mg (total membranes, purification of mPOP from a total membrane preparation); 0.0005 µmol/min/mg (washed membranes, membrane-bound POP activity of different-density membrane fractions obtained by sucrose gradient centrifugation); 0.00061 µmol/min/mg (low-density membranes, membrane-bound POP activity of different-density membrane fractions obtained by sucrose gradient centrifugation); 0.001 µmol/min/mg (crude extract, POP activity partitioning during membrane preparation crude extract and membrane wash effects on recovered activity); 0.0014 µmol/min/mg (unwashed membranes, POP activity partitioning during membrane preparation crude extract and membrane wash effects on recovered activity); 0.0033 µmol/min/mg (Triton X-100 extraction, purification of mPOP from a total membrane preparation); 0.0048 µmol/min/mg (4 M NaCl wash, POP activity partitioning during membrane preparation crude extract and membrane wash effects on recovered activity); 0.0074 µmol/min/mg (DEAE, purification of mPOP from a total membrane preparation); 0.009 µmol/min/mg (0.5 M NaCl wash, POP activity partitioning during membrane preparation crude extract and membrane wash effects on recovered activity); 0.0138 µmol/min/mg (water wash, POP activity partitioning during membrane preparation crude extract and membrane wash effects on recovered activity); 0.039 µmol/min/mg (phenyl-sepharose, purification of mPOP from a total membrane preparation); 0.169 µmol/min/mg (hydroxylapatite, purification of mPOP from a total membrane preparation); 0.857 µmol/min/mg (second DEAE, purification of mPOP from a total membrane preparation)
Localisation: cytoplasm; extracellular; membrane
Source tissue: brain
Molecular weight: 65000 Da (higher salt concentrations used, membrane PE activity elutes with a molecular mass of 65 kDa); 80000 Da (theoretical); 95000 Da (membrane PE, conditions: 20 mm potassium phosphate, gel filtration)
Names used: membrane-bound PE; mPOP; POP; prolyl endopeptidase

Klegeris, A.; Li, J.; Bammler, T.K.; Jin, J.; Zhu, D.; Kashima, D.T.; Pan, S.; Hashioka, S.; Maguire, J.; McGeer, P.L.; Zhang, J. Prolyl endopeptidase is revealed following SILAC analysis to be a novel mediator of human microglial and THP-1 cell neurotoxicity (2008), Glia, 56, 675-685.
Organisms: Homo sapiens
Protein: PREP (P48147)
Substrates and products: Z-Gly-L-Pro-4-nitroanilide + H2O -> Z-Gly-L-Pro + 4-nitroaniline
Activators (+): alpha-synuclein (plus interferon-gamma increases prolyl endopeptidase activity. Lipopolysaccharide, interferon-gamma or alpha-synuclein alone do not significantly upregulate prolyl endopeptidase enzymatic activity); interferon-gamma (combination of lipopolysaccharide or interferon-gamma plus interferon-gamma upregulates prolyl endopeptidase enzymatic activity. Lipopolysaccharide, interferon-gamma or alpha-synuclein alone do not significantly upregulate prolyl endopeptidase enzymatic activity); lipopolysaccharide (combination of lipopolysaccharide plus interferon-gamma upregulates prolyl endopeptidase enzymatic activity. Lipopolysaccharide, interferon-gamma or alpha-synuclein alone do not significantly upregulate prolyl endopeptidase enzymatic activity)
Inhibitors (-): Boc-Asn-Phe-Pro-aldehyde; Z-Pro-Pro-aldehyde-dimethyl acetal
Localisation: cytoplasm; endoplasmic reticulum; extracellular; lysosome; membrane; mitochondrion
Source tissue: THP-1 cell
Application: medicine (inhibition of the enzyme may be a therapeutic approach to neurodegenerative disorders including Alzheimer and Parkinson diseases)
Names used: prolyl endopeptidase

Myoehaenen, T.T.; Venaelaeinen, J.I.; Garcia-Horsman, J.A.; Piltonen, M.; Maennistoe, P.T. Distribution of prolyl oligopeptidase in the mouse whole-body sections and peripheral tissues (2008), Histochem. Cell Biol., 130, 993-1003.
Organisms: Mus musculus
Protein: male NMRI mice
Substrates and products: Suc-Gly-Pro-7-amido-4-methylcoumarin + H2O -> ?
Localisation: cytoplasm (in peripheral tissues, POP is present in various cell types both in the cytoplasm and nucleus of the cells, in contrast to the brain where no nuclear localization is detected); nucleus (in peripheral tissues, POP is present in various cell types both in the cytoplasm and nucleus of the cells, in contrast to the brain where no nuclear localization is detected)
Source tissue: adrenal gland; brain (highest POP protein densities are found in brain, kidney, testis and thymus); heart; kidney (the lowest enzyme activity in kidney. Highest POP protein densities are found in brain, kidney, testis and thymus); liver (amount of POP proteinis small, but highest POP activity); lung; testis (highest POP activity in testis. Highest POP protein densities are found in brain, kidney, testis and thymus); thymus (highest POP protein densities are found in brain, kidney, testis and thymus); urinary bladder
Names used: POP; prolyl oligopeptidase

Van Gool, A.R.; Verkerk, R.; Fekkes, D.; Sleijfer, S.; Bannink, M.; Kruit, W.H.; van der Holt, B.; Scharpe, S.; Eggermont, A.M.; Stoter, G.; Hengeveld, M.W. Plasma activity of prolyl endopeptidase in relation to psychopathology during immunotherapy with IFN-alpha in patients with renal cell carcinoma (2008), J. Interferon Cytokine Res., 28, 283-286.
Organisms: Homo sapiens
Inhibitors (-): interferon-alpha (IFN-alpha)
Localisation: cytosol
Source tissue: blood (abnormal activity in peripheral blood); blood plasma
Names used: post prolyl cleaving enzyme; prolyl endopeptidase; prolyl oligopeptidase

Kanai, K.; Aranyi, P.; Boecskei, Z.; Ferenczy, G.; Harmat, V.; Simon, K.; Batori, S.; Naray-Szabo, G.; Hermecz, I. Prolyl oligopeptidase inhibition by N-acyl-pro-pyrrolidine-type molecules (2008), J. Med. Chem., 51, 7514-7522.
Organisms: Sus scrofa
Protein: PREP (P23687)
Inhibitors (-): (2S)-1-(4-phenylbutanoyl)-2-(pyrrolidin-1-ylcarbonyl)pyrrolidine; (2S)-1-octanoyl-2-(pyrrolidin-1-ylcarbonyl)pyrrolidine; (4R)-3-octanoyl-4-(pyrrolidin-1-ylcarbonyl)-1,3-thiazolidine; 1-(3-oxo-3-[(2S)-2-(pyrrolidinocarbonyl)pyrrolidin-1-yl]propyl)-3-phenylquinoxalin-2(1H)-one; 1-(4-oxo-4-[(2S)-2-(pyrrolidinocarbonyl)pyrrolidin-1-yl]butyl)-3-phenylquinoxalin-2(1H)-one; 2-(3-[(2S)-4,4-difluoro-2-(pyrrolidinocarbonyl)pyrrolidin-1-yl]-3-oxopropyl) isoindole-1,3(2H)-dione; 2-(4-oxo-4-[(2S)-2-(pyrrolidinocarbonyl)pyrrolidin-1-yl]butyl)-1H-isoindole-1,3(2H)-dione; 2-[3-oxo-3-[(2S)-2-(pyrrolidin-1-ylcarbonyl)pyrrolidin-1-yl]propyl]-1H-isoindole-1,3(2H)-dione; 3-(3-oxo-3-[(2S)-2-(pyrrolidinocarbonyl)pyrrolidin-1-yl]propyl)-5,5-diphenylimidazolidine-2,4-dione; 3-(4-oxo-4-[(2S)-2-(pyrrolidinocarbonyl)pyrrolidin-1-yl]butyl)-5,5-diphenylimidazolidine-2,4-dione
IC50: 0.00000081 mM for 2-(3-[(2S)-4,4-difluoro-2-(pyrrolidinocarbonyl)pyrrolidin-1-yl]-3-oxopropyl) isoindole-1,3(2H)-dione; 0.00000088 mM for 1-(3-oxo-3-[(2S)-2-(pyrrolidinocarbonyl)pyrrolidin-1-yl]propyl)-3-phenylquinoxalin-2(1H)-one; 0.000003 mM for 2-[3-oxo-3-[(2S)-2-(pyrrolidin-1-ylcarbonyl)pyrrolidin-1-yl]propyl]-1H-isoindole-1,3(2H)-dione; 0.000011 mM for (4R)-3-octanoyl-4-(pyrrolidin-1-ylcarbonyl)-1,3-thiazolidine; 0.00003 mM for (2S)-1-(4-phenylbutanoyl)-2-(pyrrolidin-1-ylcarbonyl)pyrrolidine; 0.00004 mM for 2-(4-oxo-4-[(2S)-2-(pyrrolidinocarbonyl)pyrrolidin-1-yl]butyl)-1H-isoindole-1,3(2H)-dione; 0.000041 mM for 3-(4-oxo-4-[(2S)-2-(pyrrolidinocarbonyl)pyrrolidin-1-yl]butyl)-5,5-diphenylimidazolidine-2,4-dione; 0.000048 mM for (2S)-1-octanoyl-2-(pyrrolidin-1-ylcarbonyl)pyrrolidine; 0.000059 mM for 1-(4-oxo-4-[(2S)-2-(pyrrolidinocarbonyl)pyrrolidin-1-yl]butyl)-3-phenylquinoxalin-2(1H)-one
Localisation: cytosol
Source tissue: muscle
Names used: POP; postproline cleaving enzyme; prolyl endopeptidase; prolyl oligopeptidase

Di Daniel, E.; Glover, C.P.; Grot, E.; Chan, M.K.; Sanderson, T.H.; White, J.H.; Ellis, C.L.; Gallagher, K.T.; Uney, J.; Thomas, J.; Maycox, P.R.; Mudge, A.W. Prolyl oligopeptidase binds to GAP-43 and functions without its peptidase activity (2009), Mol. Cell. Neurosci., 41, 373-382.
Organisms: Rattus norvegicus
Protein: Prep (O70196)
Natural substrates and products: prolyl oligopeptidase binds to the growth-38 associated protein GAP-43, which is a key regulator of synaptic plasticity
Inhibitors (-): S-17092
Localisation: cytosol
Variants: PO -/- mice with a targeted prolyl oligopeptidase null-mutation
Molecular weight: 75000 Da (SDS-PAGE)
Cloning: expressed in HEK-MRSII cells
Names used: prolyl oligopeptidase

Myoehaenen, T.T.; Kaeaeriaeinen, T.M.; Jalkanen, A.J.; Piltonen, M.; Maennistoe, P.T. Localization of prolyl oligopeptidase in the thalamic and cortical projection neurons: a retrograde neurotracing study in the rat brain (2009), Neurosci. Lett., 450, 201-205.
Organisms: Rattus norvegicus
Protein: male Wistar rats
Natural substrates and products: is involved in thalamocortical and corticothalamic signal processing
Source tissue: brain; neuron (thalamic and cortical projection neurons)
Names used: POP; prolyl endopeptidase; prolyl oligopeptidase

Myoehaenen, T.T.; Venaelaeinen, J.I.; Garcia-Horsman, J.A.; Maennistoe, P.T. Spatial association of prolyl oligopeptidase, inositol 1,4,5-triphosphate type 1 receptor, substance P and its neurokinin-1 receptor in the rat brain: an immunohistochemical colocalization study (2008), Neuroscience, 153, 1177-1189.
Organisms: Rattus norvegicus
Protein: male Wistar rats
Natural substrates and products: hydrolyzes proline-containing peptides shorter than 30 amino acids
Source tissue: agranular insular cortex (forebrain and cerebral cortex); auditory cortex (primary, forebrain and cerebral cortex); brain (distribution of POP immunoreactivity in the rat brain and its colocalizations with IP3R1 and SP markers shown); cerebellum (and pons); cingulate cortex (forebrain and cerebral cortex); claustrum; corpus striatum; globus pallidus (lateral); granular insular cortex (forebrain and cerebral cortex); hippocampus (CA1, CA2, and CA3); infralimbic cortex (forebrain and cerebral cortex); lateral entorhinal cortex (forebrain and cerebral cortex); lateral geniculate nucleus (thalamus and hypothalamus); lateral septal area; laterodorsal thalamic nucleus (thalamus and hypothalamus); medial geniculate nucleus (thalamus and hypothalamus); no expression of POP in granular layer, ventral tegmental area (midbrain), red nucleus (midbrain), superior colliculus (midbrain), inferior colliculus (midbrain); motor cortex (primary, different layers); nucleus accumbens (Core and Shell); piriform cortex; posterior thalamic nucleus (thalamus and hypothalamus); prelimbic cortex; Purkinje cell (and molecular layer); retrosplenial cortex; somatosensory cortex (primary, different layers); substantia nigra (midbrain); thalamic nucleus (ventromedial and mediodorsal, thalamus and hypothalamus); ventral pallidum; ventroposterior nucleus (thalamus and hypothalamus); visual cortex (primary)
Purification: affinity chromatography
Names used: POP; prolyl oligopeptidase

Moreno-Baylach, M.J.; Felipo, V.; Maennistoe, P.T.; Garcia-Horsman, J.A. Expression and traffic of cellular prolyl oligopeptidase are regulated during cerebellar granule cell differentiation, maturation, and aging (2008), Neuroscience, 156, 580-585.
Organisms: Homo sapiens
Natural substrates and products: cleaves short proline-containing neuropeptides, and is involved in memory and learning
Substrates and products: succinyl-Gly-Pro-7-amido-4-methylcoumarin + H2O -> succinyl-Gly-Pro + 7-amino-4-methylcoumarin
Inhibitors (-): JTP-4819 (used the tight-binding inhibitor JTP-4819 covalently coupled with fluorescein (FJTP) as a tool to study the changes on expression and localization of POP protein)
Localisation: cytoplasm; endoplasmic reticulum (rough); Golgi apparatus; membrane (intracellular); nucleus (at an early developmental phase significant amounts are found also in nuclei)
Source tissue: neuronal cell
Molecular weight: 65000 Da (Western blot)
Names used: POP; prolyl oligopeptidase

Brandt, I.; Gerard, M.; Sergeant, K.; Devreese, B.; Baekelandt, V.; Augustyns, K.; Scharpe, S.; Engelborghs, Y.; Lambeir, A.M. Prolyl oligopeptidase stimulates the aggregation of alpha-synuclein (2008), Peptides, 29, 1472-1478.
Organisms: Sus scrofa
Natural substrates and products: stimulates the aggregation of alpha-synuclein
Substrates and products: Z-Gly-Pro-p-nitroanilide + H2O -> Z-Gly-Pro + p-nitroaniline
Inhibitors (-): UAMC-00021; Z-Pro-prolinal (with high potency but relatively poor stability)
IC50: 0.0000016 mM for UAMC-00021
Variants: S544A (mutant, lacking prolyl oligopeptidase activity)
Molecular weight: 80000 Da (SDS-PAGE)
Cloning: expressed in Escherichia coli strain JM109
Application: medicine (positive effect of prolyl oligopeptidase inhibitors on learning and memory in animal models for amnesia, enzyme activity measurements in patient samples and (neuro)peptide degradation studies link the enzyme with neurodegenerative disorders)
Names used: prolyl oligopeptidase

Gutierrez, L.; Castelain, M.; Verdeil, J.L.; Conejero, G.; Van Wuytswinkel, O. A possible role of prolyl oligopeptidase during Linum usitatissimum (flax) seed development (2008), Plant Biol., 10, 398-402.
Organisms: Arabidopsis thaliana, Linum usitatissimum
Protein: Columbia ecotype [Arabidopsis thaliana]; Barbara ecotype [Linum usitatissimum]
Substrates and products: leginsulin appears to be a possible candidate for the POP substrate [Arabidopsis thaliana, Linum usitatissimum]
Source tissue: seed [Arabidopsis thaliana]; seed (expressed in the early stages of seed development) [Linum usitatissimum]; silique [Arabidopsis thaliana]
Names used: POP [Arabidopsis thaliana, Linum usitatissimum]; prolyl oligopeptidase [Arabidopsis thaliana, Linum usitatissimum]

Ehren, J.; Govindarajan, S.; Moron, B.; Minshull, J.; Khosla, C. Protein engineering of improved prolyl endopeptidases for celiac sprue therapy (2008), Protein Eng. Des. Sel., 21, 699-707.
Organisms: Novosphingobium capsulatum
Protein: Q9ZNM8
Natural substrates and products: ability to cleave immunotoxic gluten peptides endoproteolytically, attractive oral therapeutic candidates for protecting celiac sprue patients from the toxic effects of dietary gluten
Substrates and products: succinyl-Ala-Pro-p-nitroanilide + H2O -> ?
Variants: F227Y (mutant of SC PEP); F459Y (mutant of SC PEP); I371V (mutant of SC PEP); I406V (one of the mutations that shows the most significant correlation to improved activity and/or stability under simulated gastric conditions); I514V (one of the mutations that shows the most significant correlation to improved activity and/or stability under simulated gastric conditions); I581V (mutant of SC PEP); I687V (mutant of SC PEP); K103T (one of the mutations that shows the most significant correlation to improved activity and/or stability under simulated gastric conditions); M511L (one of the mutations that shows the most significant correlation to improved activity and/or stability under simulated gastric conditions); mutants of SC PEP, variants with as much as 20% enhanced specific activity at pH 4.5 and 200fold greater resistance to pepsin are identified; R100K (mutant of SC PEP); R354K (mutant of SC PEP); R481K (mutant of SC PEP); S351P (mutant of SC PEP); V323I (mutant of SC PEP); V346I (mutant of SC PEP); V474I (one of the mutations that shows the most significant correlation to improved activity and/or stability under simulated gastric conditions); V500I (mutant of SC PEP); Y669F (mutant of SC PEP)
pH stability: 4.5 (variants with as much as 20% enhanced specific activity at pH 4.5 and 200fold greater resistance to pepsin identified)
Stability: Enhancing the activity and stability of PEPs under gastric conditions (low pH, high pepsin concentration) is a challenge for protein engineers
Cloning: expressed in Escherichia coli
Application: oral therapeutic candidate for protecting celiac sprue patients from the toxic effects of dietary gluten
Names used: prolyl endopeptidase

Cornell, H.J.; Doherty, W.; Stelmasiak, T. Papaya latex enzymes capable of detoxification of gliadin (2009), Amino Acids, 38, 155-165.
Organisms: Carica papaya
Protein: estimated as a fraction of papaya latex
Substrates and products: Z-Gly-Pro-4-nitroanilide + H2O -> 4-nitroaniline + Z-Gly-Pro (pH 7.0, room temperature)
Source tissue: latex (estimated as a fraction of papaya latex)
pH optimum: 7 (room temperature)
Temperature optimum: room temperature, pH 7.0
Names used: PEP; prolyl endopeptidase

Tenorio-Laranga, J.; Valero, M.L.; Maennistoe, P.T.; Sanchez del Pino, M.; Garcia-Horsman, J.A. Combination of snap freezing, differential pH two-dimensional reverse-phase high-performance liquid chromatography, and iTRAQ technology for the peptidomic analysis of the effect of prolyl oligopeptidase inhibition in the rat brain (2009), Anal. Biochem., 393, 80-87.
Organisms: Rattus norvegicus
Inhibitors (-): Z-Pro-prolinal
Localisation: cytoplasm
Source tissue: brain; cerebellum; corpus striatum; hypothalamus
Names used: POP; prolyl oligopeptidase

Peltonen, I.; Jalkanen, A.J.; Sinervae, V.; Puttonen, K.A.; Maennistoe, P.T. Different effects of scopolamine and inhibition of prolyl oligopeptidase on mnemonic and motility functions of young and 8- to 9-month-old rats in the radial-arm maze (2010), Basic Clin. Pharmacol. Toxicol., 106, 280-287.
Organisms: Rattus norvegicus
Function: physiological function (regulation of the brain levels of biologically active peptide substrates and phosphatidylinosital system, influence on memory and mood, possible role in motor functions)
Names used: POP; prolyl oligopeptidase

Nolte, W.M.; Tagore, D.M.; Lane, W.S.; Saghatelian, A. Peptidomics of prolyl endopeptidase in the central nervous system (2009), Biochemistry, 48, 11971-11981.
Organisms: Mus musculus
Substrates and products: calcitonin gene-related peptide + H2O -> ? (assay at pH 7.0, 37°C); Substance P + H2O -> ?; Z-Gly-Pro-7-amido-4-methylcoumarin + H2O -> z-Gly-Pro + 7-amino-4-methylcoumarin (assay at pH 7.0, 37°C)
Inhibitors (-): calcitonin gene-related peptide; S17092
IC50: 0.002 mM for calcitonin gene-related peptide
KM: 0.0012 mM for calcitonin gene-related peptide (mutant D35A/K196A, shorter peptide of calcitonin gene-related peptide); 0.0034 mM for calcitonin gene-related peptide (mutant D35A/K196A, diserine mutant of calcitonin gene-related peptide); 0.0043 mM for calcitonin gene-related peptide (wild type enzyme, full length calcitonin gene-related peptide); 0.01 mM for calcitonin gene-related peptide (wild type enzyme, shorter peptide of calcitonin gene-related peptide); 0.0125 mM for calcitonin gene-related peptide (wild type enzyme, diserine mutant of calcitonin gene-related peptide)
kcat: 0.0012 s-1 for calcitonin gene-related peptide (wild type enzyme, full length calcitonin gene-related peptide); 0.002 s-1 for calcitonin gene-related peptide (wild type enzyme, diserine mutant of calcitonin gene-related peptide); 0.0023 s-1 for calcitonin gene-related peptide (mutant D35A/K196A, diserine mutant of calcitonin gene-related peptide); 0.0051 s-1 for calcitonin gene-related peptide (mutant D35A/K196A, shorter peptide of calcitonin gene-related peptide); 0.072 s-1 for calcitonin gene-related peptide (wild type enzyme, shorter peptide of calcitonin gene-related peptide)
kcat/KM: 0.16 mM-1 s-1 for calcitonin gene-related peptide (wild type enzyme, diserine mutant of calcitonin gene-related peptide); 0.22 mM-1 s-1 for calcitonin gene-related peptide (mutant D35A/K196A, full length calcitonin gene-related peptide); 0.28 mM-1 s-1 for calcitonin gene-related peptide (wild type enzyme, full length calcitonin gene-related peptide); 0.66 mM-1 s-1 for calcitonin gene-related peptide (mutant D35A/K196A, diserine mutant of calcitonin gene-related peptide); 4.3 mM-1 s-1 for calcitonin gene-related peptide (mutant D35A/K196A, shorter peptide of calcitonin gene-related peptide); 6.9 mM-1 s-1 for calcitonin gene-related peptide (wild type enzyme, shorter peptide of calcitonin gene-related peptide)
Variants: D35A/K196A (reduced specificity for shorter peptides)
pH optimum: 7 (assay at)
Temperature optimum: 37 °C (assay at)
Cloning: expression in Rosetta2 cells and in COS-7 cells
Names used: PREP; prolyl endopeptidase

Khlebnikova, N.N.; Krupina, N.A.; Bogdanova, N.G.; Zolotov, N.N.; Kryzhanovskii, G.N. Effects of prolylendopeptidase inhibitor benzyloxycarbonyl-methionyl-2(S)-cyanopyrrolidine on experimental depressive syndrome development in rats (2009), Bull. Exp. Biol. Med., 147, 26-30.
Organisms: Rattus norvegicus
Inhibitors (-): benzyloxycarbonyl-L-methionyl-2(S)-cyanopyrrolidine
Names used: prolylendopeptidase

Khlebnikova, N.N.; Krupina, N.A.; Orlova, I.N.; Bogdanova, N.G.; Zolotov, N.N.; Kryzhanovskii, G.N. Effect of a prolyl endopeptidase inhibitor benzyloxycarbonyl-alanyl-proline on the development of experimental depressive syndrome in rats (2009), Bull. Exp. Biol. Med., 147, 291-295.
Organisms: Rattus norvegicus
Inhibitors (-): Z-Ala-Pro
Names used: prolylendopeptidase

Tarragó, T.; Claasen, B.; Kichik, N.; Rodriguez-Mias, R.; Gairí, M.; Giralt, E. A cost-effective labeling strategy for the NMR study of large proteins: Selective 15N-labeling of the tryptophan side chains of prolyl oligopeptidase (2009), ChemBioChem, 10, 2736-2739.
Organisms: Sus scrofa
Variants: W595F (2% of enzyme activity of the wild type enzyme)
Cloning: expression in Escherichia coli
Purification: affinity purification
Names used: prolyl oligopeptidase

Deutch, C.; Krumbholz, R.; Schmid, S.; Bonate, P.; Jurutka, P. Conversion of the anti-tumor agent tasidotin (ILX651) to its active metabolite by prolyl oligopeptidase (2010), Enzyme Microb. Technol., 46, 246-251.
Organisms: Elizabethkingia meningoseptica
Substrates and products: tasidotin + H2O -> tert-butylamine + ? (assay at pH 6.8, 37°C); Z-Gly-Pro-4-nitroanilide + H2O -> Z-Gly-Pro + p-nitroaniline (chromogenic assay, assay at pH 7.0, 37°C, reaction stopped by addition of sodium acetate); Z-Gly-Pro-7-amido-4-methylcoumarin -> Z-Gly-Pro + 7-amino-4-methylcoumarin (fluorogenic assay, assay at pH 6.8, 37°C, reaction stopped by addition of acetic acid)
Inhibitors (-): tasidotin
Ki: 0.311 mM for tasidotin (chromogenic assay); 0.42 mM for tasidotin (fluorogenic assay)
KM: 0.238 mM for tasidotin; 0.25 mM for Z-Gly-Pro-4-nitroanilide
Temperature optimum: 37 °C (assay at)
Names used: prolyl oligopeptidase

Tarrago, T.; Martin-Benito, J.; Sabido, E.; Claasen, B.; Madurga, S.; Gairi, M.; Valpuesta, J.M.; Giralt, E. A new side opening on prolyl oligopeptidase revealed by electron microscopy (2009), FEBS Lett., 583, 3344-3348.
Organisms: Homo sapiens
Inhibitors (-): Z-L-prolyl-L-prolinal
IC50: 0.0000014 mM for Z-L-prolyl-L-prolinal
Cloning: expression in Escherichia coli
Application: medicine (target for the treatment of neuropsychiatric diseases and cognitive disturbances)
Names used: POP; prolyl oligopeptidase

Marques, M.R.; Stueker, C.; Kichik, N.; Tarrago, T.; Giralt, E.; Morel, A.F.; Dalcol, I.I. Flavonoids with prolyl oligopeptidase inhibitory activity isolated from Scutellaria racemosa Pers (2010), Fitoterapia, 81, 552-6.
Organisms: Homo sapiens
Substrates and products: Z-Gly-Pro-7-amido-4-methylcoumarin -> Z-Gly-Pro + 7-amino-4-methylcoumarin (assay at pH 8.0, 37°C, reaction stopped with sodium acetate)
Inhibitors (-): hispidulin (0.1 mM, 43% enzyme inhibition); lupeol (0.1 mM, 5% enzyme inhibition); oroxylin A (0.1 mM, 20% enzyme inhibition); oroxyloside (0.1 mM, 34% enzyme inhibition)
pH optimum: 8 (assay at)
Temperature optimum: 37 °C (assay at)
Cloning: expression in Escherichia coli
Purification: affinity chromatography
Names used: prolyl oligopeptidase

Park, D.H.; Park, S.J.; Kim, J.M.; Jung, W.Y.; Ryu, J.H. Subchronic administration of rosmarinic acid, a natural prolyl oligopeptidase inhibitor, enhances cognitive performances (2010), Fitoterapia, 81, 644-8.
Organisms: Mus musculus
Substrates and products: Z-Gly-Pro-4-nitroanilide + H2O -> Z-glycyl-L-proline + 4-nitroaniline (assay at pH 7.0, 30°C)
Inhibitors (-): rosmarinic acid (non-competitive inhibitor)
IC50: 0.0637 mM for rosmarinic acid
Function: physiological function (involved in memory-related function)
Source tissue: brain
pH optimum: 7 (assay at)
Temperature optimum: 30 °C (assay at)
Names used: POP; prolyl oligopeptidase

Warden, C.H.; Fisler, J.S.; Espinal, G.; Graham, J.; Havel, P.J.; Perroud, B. Maternal influence of prolyl endopeptidase on fat mass of adult progeny (2009), Int. J. Obes., 33, 1013-1022.
Organisms: Mus musculus
Protein: mice with a gene-trap of prolyl endopeptidase
Function: physiological function (regulates appetite or milk production)
Source tissue: brain; heart; lung; muscle; ovary; uterus
Names used: POP; PREP; prolyl endopeptidase; prolyl oligopeptidase; prost-proline cleaving enzyme

Luo, H.; Hallen-Adams, H.E.; Walton, J.D. Processing of the phalloidin proprotein by prolyl oligopeptidase from the mushroom Conocybe albipes (2009), J. Biol. Chem., 284, 18070-18077.
Organisms: Conocybe apala
Protein: POP1 (C4P9M4)
Substrates and products: Z-Gly-Pro-4-nitroanilide + H2O -> Z-Gly-Pro + p-nitroaniline (assay at 37°C)
Inhibitors (-): benzyloxycarbonyl-Pro-prolinal
Source tissue: basidiocarp
Molecular weight: 80000 Da (SDS-PAGE)
Purification: anion exchange chromatography
Names used: prolyl oligopeptidase

Li, M.; Chen, C.; Davies, D.R.; Chiu, T.K. An induced-fit mechanism for prolyl endopeptidase (2010), J. Biol. Chem., 285, 21487-95.
Organisms: Aeromonas caviae
Protein: Q9X6R4
Substrates and products: Z-Gly-Pro-4-nitroanilide + H2O -> Z-Gly-Pro + p-nitroaniline (assay at pH 8.0, 34°C)
KM: 0.81 mM for Z-Gly-Pro-4-nitroanilide
kcat: 505 s-1 for Z-Gly-Pro-4-nitroanilide
kcat/KM: 623 mM-1 s-1 for Z-Gly-Pro-4-nitroanilide
pH optimum: 8 (assay at)
Temperature optimum: 34 °C (assay at)
Cloning: expression in Escherichia coli BL21
Purification: nickel affinity chromatography, thrombin cleavage, gel filtration and concentrating with a Millipore Centripep YM10 filtration unit
Names used: apPEP; prolyl endopeptidase

Agirregoitia, N.; Bizet, P.; Agirregoitia, E.; Boutelet, I.; Peralta, L.; Vaudry, H.; Jegou, S. Prolyl endopeptidase mRNA expression in the central nervous system during rat development (2010), J. Chem. Neuroanat., 40, 53-62.
Organisms: Rattus norvegicus
Protein: Prep (O70196)
Function: physiological function (important function in learning and memory processes, psychological disorders and neurodegenerative diseases)
Expression: down-regulated (after period of neuronal migration and differentiation decreasing expression, lowest levels in adulthood); up-regulated (high expression during perinatal stages)
Source tissue: brain; cerebellum; cingulate cortex; hippocampus; hypothalamus; medulla oblongata; neocortex; neuroepithelial cell; olfactory bulb; pons; spinal cord; thalamus
Names used: PEP; prolyl endopeptidase